Type: protein
Organism: Homo sapiens

Targets:
1. [this protein] down-regulates ROS (stimulus) (indirect). PMID 23136067
2. [this protein] is a component of Elongin E3-Cul-5 (complex). PMID 19300455
3. [this protein] down-regulates the activity of CDC34 by polyubiquitination. PMID 10851089
4. [this protein] down-regulates the activity of CASP3 by ubiquitination. PMID 23136067
5. [this protein] down-regulates the activity of CDKN1B by ubiquitination. PMID 23136067
6. [this protein] down-regulates the activity of DEPTOR by ubiquitination. PMID 23136067
7. [this protein] down-regulates the activity of HIF1A by ubiquitination. PMID 23136067
8. [this protein] down-regulates the activity of JUN by ubiquitination. PMID 23136067
9. [this protein] down-regulates the activity of NF1 by ubiquitination. PMID 23136067
10. [this protein] down-regulates the activity of NFKBIA by ubiquitination. PMID 23136067
11. [this protein] down-regulates the activity of PMAIP1 by ubiquitination. PMID 23136067

Regulator: RNF7
Identifier: Q9UBF6
Protein name: RING-box protein 2